SNORD5 (Homo sapiens): relations recorded in Comparative Toxicogenomics Database

SNORD5 is affected by chromium(6+) [PMID 30690063]; cisplatin [PMID 27392435].